A KEGG reference pathway (all organisms)

Interactions and regulation:
- Key: -> activation, -| inhibition, => induced expression, =| repressed expression, --- binding, -+- dissociation, ..> indirect effect, -/- lost interaction, ... state change.
- IL17E -> the complex of IL17RA + IL17RB
- the complex of IL17RA + IL17RB -> TRADD; the complex of TRAF6 + TRAF3IP2
- TRADD -> FADD
- FADD -> CASP3/CASP8
- the complex of TRAF6 + TRAF3IP2 -> NFKB1/RELA; FOS group (FOS, FOSB, JUN, JUND, FOSL1) (indirect effect)
- FOS group => IL4; IL5; IL13; CCL17; CCL11
- NFKB1/RELA => IL4; IL5; IL13; CCL17; CCL11
- TRAF3IP2 -> IL17A; IL17RA
- IL17A -> the complex of IL17RA + IL17RC
- the complex of IL17RA + IL17RC -> ERK; GSK3B (indirect effect)
- the complex of IL17RA + IL17RC --- TRAF3IP2
- TRAF3IP2 -> the complex of TRAF5 + TRAF2
- TRAF3IP2 -> TRAF6 (ubiquitination)
- TRAF6 -> the complex of MAP3K7 + MAP3K7IP3 + MAP3K7IP2; CEBPB
- TRAF6 -> P38 group (P38, JNK, ERK, MAPK4_6, MAPK7, MAPK15) (indirect effect)
- the complex of MAP3K7 + MAP3K7IP3 + MAP3K7IP2 -> the complex of IKBKB + IKBKA + IKBKG (phosphorylation)
- the complex of IKBKB + IKBKA + IKBKG phosphorylates NFKBIA
- P38 group -> FOS group
- FOS group => CXCL1_2_3; CXCL5_6; IL8; CXCL10; CCL2; CCL7; CCL20; IL6; TNF; PTGS2; CSF3; CSF2; DEFB4; MUC5; S100A7; S100A8; S100A9; LCN2; MMP1; MMP3; MMP9; MMP13
- CEBPB => CXCL1_2_3; CXCL5_6; IL8; CXCL10; CCL2; CCL7; CCL20; IL6; TNF; PTGS2; CSF3; CSF2; DEFB4; MUC5; S100A7; S100A8; S100A9; LCN2; MMP1; MMP3; MMP9; MMP13
- the complex of TRAF5 + TRAF2 -> ELAVL1
- the complex of TRAF5 + TRAF2 -| SRSF1
- GSK3B -| CEBPB (phosphorylation)
- ERK -| CEBPB (phosphorylation)
- TRAF3 -| the complex of IL17RA + IL17RC
- the complex of TNFAIP3 + APC5 -| TRAF6
- the complex of TNFAIP3 + APC5 --- the complex of IL17RA + IL17RC
- TBK1 -| TRAF3IP2 (phosphorylation)
- NFKB1/RELA => CXCL1_2_3; CXCL5_6; IL8; CXCL10; CCL2; CCL7; CCL20; IL6; TNF; PTGS2; CSF3; CSF2; DEFB4; MUC5; S100A7; S100A8; S100A9; LCN2; MMP1; MMP3; MMP9; MMP13
- NFKB1/RELA -+- NFKBIA
- IL17F -> the complex of IL17RA + IL17RC
- TRAF4 -| TRAF3IP2
- IKBKE -> TRAF3IP2 (phosphorylation)
- USP25 -| TRAF6; the complex of TRAF5 + TRAF2
- IL17C -> the complex of IL17RA + IL17RE
- the complex of IL17RA + IL17RE -> the complex of TRAF6 + TRAF3IP2
- the complex of TRAF6 + TRAF3IP2 -> NFKB1/RELA; FOS group (indirect effect)
- FOS group => IL1B; IFNG
- NFKB1/RELA => IL1B; IFNG
- IL17B -> IL17RB
- IL17RB -> the complex of TRAF6 + TRAF3IP2
- the complex of TRAF6 + TRAF3IP2 -> NFKB1/RELA; FOS group (indirect effect)

Orthologs on the map:
- matrix metalloproteinase-1 (interstitial collagenase) (MMP1, K01388) [EC 3.4.24.7]: human MMP1
- matrix metalloproteinase-3 (stromelysin 1, progelatinase) (MMP3, K01394) [EC 3.4.24.17]: human MMP3
- matrix metalloproteinase-9 (gelatinase B) (MMP9, K01403) [EC 3.4.24.35]: human MMP9
- caspase 3 (CASP3, K02187) [EC 3.4.22.56]: human CASP3
- FAS-associated death domain protein (FADD, K02373): human FADD
- nuclear factor NF-kappa-B p105 subunit (NFKB1, K02580): human NFKB1
- glycogen synthase kinase 3 beta (GSK3B, K03083) [EC 2.7.11.26]: human GSK3B
- tumor necrosis factor superfamily, member 2 (TNF, TNFA, K03156): human TNF
- tumor necrosis factor receptor type 1-associated DEATH domain protein (TRADD, K03171): human TRADD
- TNF receptor-associated factor 2 (TRAF2, K03173) [EC 2.3.2.27]: human TRAF2
- TNF receptor-associated factor 3 (TRAF3, K03174): human TRAF3
- TNF receptor-associated factor 6 (TRAF6, K03175) [EC 2.3.2.27]: human TRAF6
- anaphase-promoting complex subunit 5 (APC5, ANAPC5, K03352): human ANAPC5; budding yeast APC5
- molecular chaperone HtpG (HSP90A, htpG, K04079): human HSP90AA1, HSP90AB1; budding yeast HSC82, HSP82; E. coli htpG
- mitogen-activated protein kinase 1/3 (ERK, MAPK1_3, K04371) [EC 2.7.11.24]: human MAPK1, MAPK3; budding yeast FUS3, KSS1
- proto-oncogene protein c-fos (FOS, K04379): human FOS
- caspase 8 (CASP8, K04398) [EC 3.4.22.61]: human CASP8
- TAK1-binding protein 2 (MAP3K7IP2, TAB2, K04404): human TAB2
- mitogen-activated protein kinase kinase kinase 7 (MAP3K7, TAK1, K04427) [EC 2.7.11.25]: human MAP3K7
- mitogen-activated protein kinase 8/9/10 (c-Jun N-terminal kinase) (JNK, K04440) [EC 2.7.11.24]: human MAPK8, MAPK9, MAPK10
- p38 MAP kinase (P38, K04441) [EC 2.7.11.24]: human MAPK14, MAPK11, MAPK13, MAPK12; budding yeast HOG1
- transcription factor AP-1 (JUN, K04448): human JUN
- transcription factor jun-D (JUND, K04449): human JUND
- mitogen-activated protein kinase 7 (MAPK7, K04464) [EC 2.7.11.24]: human MAPK7; budding yeast SLT2
- inhibitor of nuclear factor kappa-B kinase subunit alpha (IKBKA, IKKA, K04467) [EC 2.7.11.10]: human CHUK
- fos-like antigen 1 (FOSL1, K04502): human FOSL1
- interleukin 1 beta (IL1B, K04519): human IL1B
- interferon gamma (IFNG, K04687): human IFNG
- NF-kappa-B inhibitor alpha (NFKBIA, K04734): human NFKBIA
- transcription factor p65 (RELA, K04735): human RELA
- interleukin 17 receptor A (IL17RA, CD217, K05164): human IL17RA
- interleukin 17 receptor B (IL17RB, IL17RH1, K05165): human IL17RB
- interleukin 17 receptor C (IL17RC, IL17RL, K05166): human IL17RC
- interleukin 17 receptor E (IL17RE, K05168): human IL17RE
- interleukin 6 (IL6, K05405): human IL6
- TANK-binding kinase 1 (TBK1, K05410) [EC 2.7.11.10]: human TBK1
- granulocyte colony-stimulating factor (CSF3, GCSF, K05423): human CSF3
- granulocyte-macrophage colony-stimulating factor (CSF2, GMCSF, K05427): human CSF2
- interleukin 5 (IL5, K05428): human IL5
- interleukin 4 (IL4, K05430): human IL4
- interleukin 13 (IL13, K05435): human IL13
- interleukin 17A (IL17A, CTLA8, K05489): human IL17A
- interleukin 17B (IL17B, CX1, K05490): human IL17B
- interleukin 17C (IL17C, CX2, K05491): human IL17C
- interleukin 17D (IL17D, IL27, K05492): human IL17D
- interleukin 17E (IL17E, IL25, K05493): human IL25
- interleukin 17F (IL17F, ML1, K05494): human IL17F
- C-X-C motif chemokine 1/2/3 (CXCL1_2_3, GRO, K05505): human CXCL1, CXCL2, CXCL3
- C-X-C motif chemokine 5/6 (CXCL5_6, SCYB5_6, K05506): human CXCL6, CXCL5
- C-C motif chemokine 7 (CCL7, K05509): human CCL7
- mitogen-activated protein kinase 4/6 (MAPK4_6, K06855) [EC 2.7.11.24]: human MAPK4, MAPK6
- inhibitor of nuclear factor kappa-B kinase subunit beta (IKBKB, IKKB, K07209) [EC 2.7.11.10]: human IKBKB
- inhibitor of nuclear factor kappa-B kinase subunit gamma (IKBKG, IKKG, K07210): human IKBKG
- inhibitor of nuclear factor kappa-B kinase subunit epsilon (IKBKE, IKKE, K07211) [EC 2.7.11.10]: human IKBKE
- matrix metalloproteinase-13 (collagenase 3) (MMP13, K07994) [EC 3.4.24.-]: human MMP13
- protein FosB (FOSB, K09029): human FOSB
- heat shock protein 90kDa beta (HSP90B, TRA1, K09487): human HSP90B1
- TNF receptor-associated factor 4 (TRAF4, K09848): human TRAF4
- TNF receptor-associated factor 5 (TRAF5, K09849): human TRAF5
- interleukin 8 (IL8, CXCL8, K10030): human CXCL8
- CCAAT/enhancer binding protein (C/EBP), beta (CEBPB, K10048): human CEBPB
- ubiquitin carboxyl-terminal hydrolase 25 (USP25, K11849) [EC 3.4.19.12]: human USP25; budding yeast UBP2
- tumor necrosis factor, alpha-induced protein 3 (TNFAIP3, A20, K11859) [EC 3.4.19.12]: human TNFAIP3
- prostaglandin-endoperoxide synthase 2 (PTGS2, COX2, K11987) [EC 1.14.99.1]: human PTGS2
- C-X-C motif chemokine 10 (CXCL10, IP10, K12671): human CXCL10
- TAK1-binding protein 3 (MAP3K7IP3, TAB3, K12793): human TAB3
- serine/arginine-rich splicing factor 1 (SRSF1, SFRS1, K12890): human SRSF1, SRSF9
- ELAV-like protein 1 (ELAVL1, HUR, K13088): human ELAVL1
- mucin-5 (MUC5, K13908): human MUC5AC, MUC5B
- C-C motif chemokine 2 (CCL2, MCP1, K14624): human CCL2
- C-C motif chemokine 20 (CCL20, K14625): human CCL20
- C-C motif chemokine 11 (CCL11, K16597): human CCL11
- mitogen-activated protein kinase 15 (MAPK15, K19603) [EC 2.7.11.24]: human MAPK15
- C-C motif chemokine 17 (CCL17, K21083): human CCL17
- beta-defensin 4 (DEFB4, K21100): human DEFB4B, 124906748, DEFB4A
- adaptor protein CIKS (TRAF3IP2, ACT1, K21124): human TRAF3IP2
- protein S100-A7 (S100A7, K21126): human S100A7A, S100A7
- protein S100-A8 (S100A8, K21127): human S100A8
- protein S100-A9 (S100A9, K21128): human S100A9
- lipocalin 2 (LCN2, K21129): human LCN2

This pathway is IL-17 signaling pathway.
KEGG reference pathway map04657
Class: Organismal Systems > Immune system

The interleukin 17 (IL-17) family, a subset of cytokines consisting of IL-17A-F, plays crucial roles in both acute and chronic inflammatory responses. IL-17A, the hallmark cytokine of the newly defined T helper 17 (TH17) cell subset, has important roles in protecting the host against extracellular pathogens, but also promotes inflammatory pathology in autoimmune disease, whereas IL-17F is mainly involved in mucosal host defense mechanisms. IL-17E (IL-25) is an amplifier of Th2 immune responses. IL-17C has biological functions similar to those of IL-17A. The functions of IL-17B and IL-17D remain largely elusive. The IL-17 family signals via their correspondent receptors and activates downstream pathways that include NF-kappaB, MAPKs and C/EBPs to induce the expression of antimicrobial peptides, cytokines and chemokines. The receptor proximal adaptor Act1 (an NF-kappaB activator 1) is considered as the master mediator in IL-17A signaling. It is likely that Act1 is a common signal adaptor also shared by other members mediated signalings in this family.

Related pathways:
- MAPK signaling pathway (map04010)
- Cytokine-cytokine receptor interaction (map04060)
- NF-kappa B signaling pathway (map04064)
- Apoptosis (map04210)
- Th17 cell differentiation (map04659)

Cross-references:
- GO: 0097400

References:
- Song X and Qian Y. IL-17 family cytokines mediated signaling in the pathogenesis of inflammatory diseases. Cell Signal 25:2335-47 (2013) doi:10.1016/j.cellsig.2013.07.021
- Song X and Qian Y. The activation and regulation of IL-17 receptor mediated signaling. Cytokine 62:175-82 (2013) doi:10.1016/j.cyto.2013.03.014
- Gu C et al. IL-17 family: cytokines, receptors and signaling. Cytokine 64:477-85 (2013) doi:10.1016/j.cyto.2013.07.022
- Gaffen SL et al. The IL-23-IL-17 immune axis: from mechanisms to therapeutic testing. Nat Rev Immunol 14:585-600 (2014) doi:10.1038/nri3707
- Iwakura Y et al. Functional specialization of interleukin-17 family members. Immunity 34:149-62 (2011) doi:10.1016/j.immuni.2011.02.012
- Qian Y et al. IL-17 signaling in host defense and inflammatory diseases. Cell Mol Immunol 7:328-33 (2010) doi:10.1038/cmi.2010.27
- Zhu S and Qian Y. IL-17/IL-17 receptor system in autoimmune disease: mechanisms and therapeutic potential. Clin Sci (Lond) 122:487-511 (2012) doi:10.1042/CS20110496
- Zenobia C and Hajishengallis G. Basic biology and role of interleukin-17 in immunity and inflammation. Periodontol 2000 69:142-59 (2015) doi:10.1111/prd.12083
- Reynolds JM et al. IL-17 family member cytokines: regulation and function in innate immunity. Cytokine Growth Factor Rev 21:413-23 (2010) doi:10.1016/j.cytogfr.2010.10.002
- Gaffen SL. Recent advances in the IL-17 cytokine family. Curr Opin Immunol 23:613-9 (2011) doi:10.1016/j.coi.2011.07.006
- Gaffen SL. An overview of IL-17 function and signaling. Cytokine 43:402-7 (2008) doi:10.1016/j.cyto.2008.07.017
- Hu Y et al. The IL-17 pathway as a major therapeutic target in autoimmune diseases. Ann N Y Acad Sci 1217:60-76 (2011) doi:10.1111/j.1749-6632.2010.05825.x
- Xu S and Cao X. Interleukin-17 and its expanding biological functions. Cell Mol Immunol 7:164-74 (2010) doi:10.1038/cmi.2010.21
- Pappu R et al. The IL-17 family cytokines in immunity and disease. J Clin Immunol 30:185-95 (2010) doi:10.1007/s10875-010-9369-6
- Gaffen SL. Structure and signalling in the IL-17 receptor family. Nat Rev Immunol 9:556-67 (2009) doi:10.1038/nri2586
- Shen F and Gaffen SL. Structure-function relationships in the IL-17 receptor: implications for signal transduction and therapy. Cytokine 41:92-104 (2008) doi:10.1016/j.cyto.2007.11.013
- Doyle MS et al. New insight into the functions of the interleukin-17 receptor adaptor protein Act1 in psoriatic arthritis. Arthritis Res Ther 14:226 (2012) doi:10.1186/ar4071
- Gaffen SL et al. The IL-17 cytokine family. Vitam Horm 74:255-82 (2006) doi:10.1016/S0083-6729(06)74010-9
- Chang SH and Dong C. Signaling of interleukin-17 family cytokines in immunity and inflammation. Cell Signal 23:1069-75 (2011) doi:10.1016/j.cellsig.2010.11.022
- Cortez DM et al. IL-17 stimulates MMP-1 expression in primary human cardiac fibroblasts via p38 MAPK- and ERK1/2-dependent C/EBP-beta , NF-kappaB, and AP-1 activation. Am J Physiol Heart Circ Physiol 293:H3356-65 (2007) doi:10.1152/ajpheart.00928.2007
- Qu F et al. TRAF6-dependent Act1 phosphorylation by the IkappaB kinase-related kinases suppresses interleukin-17-induced NF-kappaB activation. Mol Cell Biol 32:3925-37 (2012) doi:10.1128/MCB.00268-12
- Sharkhuu T et al. Mechanism of interleukin-25 (IL-17E)-induced pulmonary inflammation and airways hyper-reactivity. Clin Exp Allergy 36:1575-83 (2006) doi:10.1111/j.1365-2222.2006.02595.x
- PubMed ids linked to this entry: 17027518, 17177681, 17921324, 18178098, 18701318, 19575028, 20177959, 20383173, 20514051, 21074482, 21130872, 21155836, 21349428, 21852080, 22324470, 22851696, 23116200, 23557798, 23917206, 24011563, 25145755, 26252407
